AIRE: pathway-derived functional interactions
Reactome functional interaction network. Organism: Homo sapiens.

- AIRE is acted on by [expression control] JUN.